# Capaurine
KEGG compound C09371

[Properties]
* Formula: C21H25NO5
* Exact mass: 371.1733
* Mol weight: 371.43

[Classification]
* Phytochemical compounds > Alkaloids > Alkaloids derived from tyrosine > Isoquinoline alkaloids

[Cross-references]
* CAS: 478-14-8
* PubChem: 11562
* KNApSAcK: C00001829
* NIKKAJI: J31.875B
